Pathway figure: The biosynthetic pathway of ubiquinone (Q) in E
Paper: Recombinant RquA catalyzes the in vivo conversion of ubiquinone to rhodoquinone in Escherichia coli and Saccharomyces cerevisiae. Ann C. Bernert, et al. Biochim Biophys Acta Mol Cell Biol Lipids. ;1864(9):1226-1234. PMC6874216, F1
Text mining of the figure suggests these Homo sapiens genes: KLHL27, COQ2, COQ6, COQ3, COQ5, COQ7

Caption: The biosynthetic pathway of ubiquinone (Q) in E. coli (Ubi) and S. cerevisiae (Coq), as well as the proposed pathway to RQ biosynthesis in organisms with an RquA homolog. In E. coli, 4-hydroxybenzoic acid (4HB) is prenylated by UbiA to form 3-octaprenyl-4-hydroxybenzoate (OHB) which undergoes decarboxylation by UbiD and UbiX. Hydroxylation of the resulting product, 3-octaprenylphenol (OPP), is catalyzed by UbiI to form 3-octaprenyl catechol (compound 1). The first O-methylation is catalyzed by UbiG to convert compound 1 to 2-octaprenyl-6-methoxyphenol (compound 2). Hydroxylation of compound 2 with UbiH yields demethyldemethoxyubiquinol (DDMQH2). The Q pathway in yeast can start from 4HB or para-aminobenzoic acid (pABA), and after multiple steps, catalyzed by Coq1, Coq2, Yah1, Arh1, Coq3 and other Coq polypeptides, results in the common intermediate, DDMQH2. The C-methylation of DDMQH2 with UbiE or Coq5 then produces demethoxyubiquinol (DMQH2). A final hydroxylation of DMQH2 by UbiF or Coq7 yields demethylubiquinol (DMeQH2), which can then be methylated again by UbiG or Coq3 to produce ubiquinol (QH2), the reduced form of Q. The R. rubrum protein, RquA, is proposed to convert Q to RQ. The number of isoprene units in the tail (R) is represented by the letter “n” and varies between species (e.g. in yeast n = 6, in E. coli n = 8, and in R. rubrum n = 10).
